# The Pardaxin (Pardaxin) Family (TC 1.A.66)

Transporter Classification Database family. Class 1: Channels/Pores; subclass 1.A: α-Type Channels. 1 transport systems.

1.A.66.1.1  Bactericidal pore-forming pardaxin (Pa4) permeabilized both lipid and lipopolysaccharide membranes. Five paralogues are known: Pa1, 2, 3, 4, and 5, all nearly identical to each other. The 3-d structure of Pa4 is known. It forms a helix-turn-helix conformation resembling a horseshoe (Bhunia et al., 2010).
  Example: Pardaxin of Pardachirus marmoratus (P81861) [Fish]
  Substrates: molecule
  Protein: P81861 - Pardaxin P-4 - Pardachirus marmoratus (Finless sole) (Achirus marmoratus) - Secreted
  Structures: 1XC0, 2KNS
  PMIDs: 2462511, 12124282, 15292173, 19959835
  Pfam: PF07425